MNXR169100: reaction in the MetaNetX namespace

Reaction: 2 oxidized [2Fe-2S]-[ferredoxin] (MNXM1089881) + epothilone B (MNXM1104583) + H2O (WATER) = 2 reduced [2Fe-2S]-[ferredoxin] (MNXM1089882) + epothilone D (MNXM1363858) + O2 (MNXM735438)
Not balanced or not checked.

The same reaction in each source database:
- Rhea 47808: epothilone D + 2 reduced [2Fe-2S]-[ferredoxin] + O2 + 2 H(+) = epothilone B + 2 oxidized [2Fe-2S]-[ferredoxin] + H2O
